A lipid-related gene of Mus musculus (LIPID MAPS Proteome Database).

Function: Receptor for prostaglandin E2 (PGE2). The activity of this receptor is mediated by G(s) proteins that stimulate adenylate cyclase. Has a relaxing effect on smooth muscle. May play an important role in regulating renal hemodynamics, intestinal epithelial transport, adrenal aldosterone secretion, and uterine function.
Ptm: Phosphorylation mediates agonist-mediated desensitization by promoting cytoplasmic retention. {ECO:0000250}.
Similarity: Belongs to the G-protein coupled receptor 1 family. {ECO:0000255 PROSITE-ProRule:PRU00521}.
Subcellular Location: Cell membrane; Multi-pass membrane protein.
Subunit: Interacts with FEM1A. {ECO:0000250}.
Tissue Specificity: Abundant expression in ileum, thymus and mastocytoma P-815 cells. Also observed in lung, spleen, heart and uterus.
KEGG pathways: Inflammatory mediator regulation of TRP channels
GO function: prostaglandin E receptor activity (ISS)
GO process: adenylate cyclase-activating G-protein coupled receptor signaling pathway (TAS); adenylate cyclase-modulating G-protein coupled receptor signaling pathway (ISS); bone development (ISS); cellular response to mechanical stimulus (IEP); ERK1 and ERK2 cascade (ISS); JNK cascade (ISS); negative regulation of cytokine secretion (IMP); negative regulation of eosinophil extravasation (ISS); negative regulation of inflammatory response (ISS); negative regulation of integrin activation (ISS); positive regulation of cytokine secretion (IDA); positive regulation of inflammatory response (IDA); regulation of ossification (IMP); regulation of stress fiber assembly (IDA); response to lipopolysaccharide (IMP); T-helper cell differentiation (IDA)
GO component: integral component of membrane (IEA); plasma membrane (IEA)
Domains: G protein-coupled receptor, rhodopsin-like; GPCR, rhodopsin-like, 7TM; Prostaglandin DP receptor; Prostanoid EP4 receptor; Prostanoid receptor

Name of this entry: Ptger4, prostaglandin E receptor 4 (subtype EP4) (Mus musculus).